STK17B: innate immunity interactions
Curated in InnateDB. Organism: Homo sapiens.

SMAD3 interacts with STK17B (physical association; STK17B dna). chromatin immunoprecipitation assay, epithelial cell, connective tissue, PMID 23122956
STK17B interacts with TGFBR1 (physical association; STK17B dna). anti bait coimmunoprecipitation, epithelial cell, cervical cancer cell line, PMID 23122956